Organism: Rhodospirillum rubrum (strain ATCC 11170 / ATH 1.1.1 / DSM 467 / LMG 4362 / NCIMB 8255 / S1)

Sub-pathway: L-leucine from 3-methyl-2-oxobutanoate
Step 1 of 4: 2-isopropylmalate synthase, gene leuA (Rru_A1928), UniProt Q2RT17, EC 2.3.3.13
  3-methyl-2-oxobutanoate + acetyl-CoA + H2O = (2S)-2-isopropylmalate + CoA + H(+) [RHEA:21524]
  Cofactors: Mg(2+)
  Location: Cytoplasm
  Function: Catalyzes the condensation of the acetyl group of acetyl-CoA with 3-methyl-2-oxobutanoate (2-ketoisovalerate) to form 3-carboxy-3-hydroxy-4-methylpentanoate (2-isopropylmalate).
  Evidence for the pathway: by sequence model
Step 2 of 4: 3-isopropylmalate dehydratase large subunit, gene leuC (Rru_A1189), UniProt Q2RV55, EC 4.2.1.33
  (2R,3S)-3-isopropylmalate = (2S)-2-isopropylmalate [RHEA:32287]
  Cofactors: [4Fe-4S] cluster
  Evidence for the pathway: by sequence model
Step 2 of 4: 3-isopropylmalate dehydratase small subunit, gene leuD (Rru_A1190), UniProt Q2RV54, EC 4.2.1.33
  (2R,3S)-3-isopropylmalate = (2S)-2-isopropylmalate [RHEA:32287]
  Evidence for the pathway: by sequence model
Step 3 of 4: 3-isopropylmalate dehydrogenase, gene leuB (Rru_A1191), UniProt Q2RV53, EC 1.1.1.85
  (2R,3S)-3-isopropylmalate + NAD(+) = 4-methyl-2-oxopentanoate + CO2 + NADH [RHEA:32271]
  Cofactors: Mg(2+), Mn(2+)
  Location: Cytoplasm
  Evidence for the pathway: by sequence model

Pathway: L-leucine biosynthesis (amino-acid biosynthesis) in Rhodospirillum rubrum (strain ATCC 11170 / ATH 1.1.1 / DSM 467 / LMG 4362 / NCIMB 8255 / S1).
